D-glucose:quinone 1-oxidoreductase
KEGG reaction R00305

Equation
D-Glucose + Quinone <=> D-Glucono-1,5-lactone + Hydroquinone

Compounds
D-Glucose (C00031, C6H12O6)
D-Glucono-1,5-lactone (C00198, C6H10O6)
Quinone (C15602)
Hydroquinone (C15603)

Substrate-product pairs
D-Glucose / D-Glucono-1,5-lactone (RC00066)

Pathways
Pentose phosphate pathway (map00030)
Metabolic pathways (map01100)
Biosynthesis of secondary metabolites (map01110)

Enzymes
1.1.99.11 Transferred to (EC 1.1.5.9)

Orthologs
glucose 1-dehydrogenase (FAD, quinone) (GLD, K00115)
glucose dehydrogenase (gdh, K19813)

Cross-references
RHEA: 24543 47375
